Possible Homo sapiens genes, matched automatically to the figure's text: F3, LYST

Caption: Schematic diagram of the anthocyanin biosynthetic pathway, adapted from Holton and Cornish (). Condensation of one molecule of p-coumaroyl CoA with three molecules of malonyl CoA is catalyzed by chalcone synthase. The chalcone is then processed along the pathway in a series of enzymatic reactions to form three basic types of anthocyanins—pelargonidin-3-glucoside, cyanidin-3-glucoside, and delphinidin-3-glucoside—after which varying additional modifications ultimately give rise to red, pink, and purple anthocyanin pigments, respectively. Some of the genes encoding pathway enzymes are: chs (chalcone synthase), chi (chalcone isomerase), f3h (flavanone 3-hydroxylase), f3′h (flavonoid 3′-hydroxylase), f3′5′h (flavonoid 3′,5′-hydroxylase), dfr (dihydroflavonol 4-reductase), ans (anthocyanidin synthase), and 3gt (flavonoid 3-glucosyltransferase). Metabolic intermediates are shown in boxes
Paper: The potato developer (D) locus encodes an R2R3 MYB transcription factor that regulates expression of multiple anthocyanin structural genes in tuber skin. Chun Suk Jung, et al. Theor Appl Genet. 2009 Dec;120(1):45-57. PMC2778721, Fig. 2
Pathway figure: Schematic diagram of the anthocyanin biosynthetic pathway, adapted from Holton and Cornish ()
